2,4-Dichlorotoluene (cpd19566) in ModelSEED biochemistry

formula C7H6Cl2, charge 0, mass 160.0; SMILES Cc1ccc(Cl)cc1Cl; InChIKey FUNUTBJJKQIVSY-UHFFFAOYSA-N

KEGG C18300; MetaCyc CPD-10836

Consumed in:
- NADH + O2 + H+ + 2,4-Dichlorotoluene => NAD + 4,6-Dichloro-3-methyl-cis-1,2-dihydroxycyclohexa-3,5-diene (rxn16063, EC 1.14.12.-)
- NADH + O2 + H+ + 2,4-Dichlorotoluene => NAD + 2,4-dichlorotoluene dihydrodiol (rxn20848)